EC 2.1.1.280: selenocysteine Se-methyltransferase (BRENDA) (part 2 of 2)
Reaction: S-methyl-L-methionine + L-selenocysteine = L-methionine + Se-methyl-L-selenocysteine

Protein in Camellia sinensis: Q1HL00 [Zhu 2008]
Natural substrates and products in Camellia sinensis: S-methyl-L-methionine + L-selenocysteine -> L-methionine + Se-methyl-L-selenocysteine [Zhu 2008]
Subunits in Camellia sinensis: x * 40500, calculated from amino acid sequence [Zhu 2008]; x * 58900, recombinant enzyme, SDS-PAGE [Zhu 2008]
Molecular weight in Camellia sinensis: 40500 Da (x * 40500, calculated from amino acid sequence) [Zhu 2008]; 58900 Da (x * 58900, recombinant enzyme, SDS-PAGE) [Zhu 2008]
Cloning in Camellia sinensis: expressed in Escherichia coli BL21(DE3) cells [Zhu 2008]
Names used in Camellia sinensis: selenocysteine methyltransferase [Zhu 2008]; SMT [Zhu 2008]

Protein in Synechococcus elongatus: strain PCC 7942 [Xu 2010]
Variants in Synechococcus elongatus: transgenic expression in arabidopsis thaliana. After high zinc stress, the transgenic plants over-expressing SmtA show higher survival rate than the wild type. Over-expression of SmtA in Arabidopsis increases the activities of superoxide dismutase and peroxidase, and enhances the tolerance to zinc stress [Xu 2010]
Cloning in Synechococcus elongatus: expression in Arabidopsis thaliana [Xu 2010]
Application in Synechococcus elongatus: agriculture (transgenic expression in arabidopsis thaliana. After high zinc stress, the transgenic plants over-expressing SmtA show higher survival rate than the wild type. Over-expression of SmtA in Arabidopsis increases the activities of superoxide dismutase and peroxidase, and enhances the tolerance to zinc stress) [Xu 2010]

Protein in Stanleya pinnata: a selenium hyperaccumulator plant [Freeman 2010]
Natural substrates and products in Stanleya pinnata: the plant produces methylselenocysteine from selenocysteine [Freeman 2010]
Source tissue in Stanleya pinnata: leaf (high level of enzyme and accumulation of methylselenocysteine, composition of Se in leaves, overview) [Freeman 2010]
Names used in Stanleya pinnata: SMT [Freeman 2010]

Protein in Stanleya albescens: studied in [Freeman 2010]
Natural substrates and products in Stanleya albescens: the plant produces methylselenocysteine from selenocysteine [Freeman 2010]
Source tissue in Stanleya albescens: leaf (lower level of enzyme and accumulation of mainly the free amino acid selenocystathionine, composition of Se in leaves, overview) [Freeman 2010]

Protein in Brassica oleracea BOP-04-28-6: var. italica [Huang 2015]

References:
[Xu 2010] Xu, J.; Tian, Y.S.; Peng, R.H.; Xiong, A.S.; Zhu, B.; Hou, X.L.; Yao, Q.H. Cyanobacteria MT gene SmtA enhance zinc tolerance in Arabidopsis (2010), Mol. Biol. Rep., 37, 1105-1110.
[Freeman 2010] Freeman, J.L.; Tamaoki, M.; Stushnoff, C.; Quinn, C.F.; Cappa, J.J.; Devonshire, J.; Fakra, S.C.; Marcus, M.A.; McGrath, S.P.; Van Hoewyk, D.; Pilon-Smits, E.A. Molecular mechanisms of selenium tolerance and hyperaccumulation in Stanleya pinnata (2010), Plant Physiol., 153, 1630-1652.
[Zhu 2008] Zhu, L.; Jiang, C.; Deng, W.; Gao, X.; Wang, R.; Wan, X. Cloning and expression of selenocysteine methyltransferase cDNA from Camellia sinensis (2008), Acta Physiol. Plant., 30, 167-174.
[Huang 2015] Huang, K.; Lin, J.; Wu, Q.; Yan, J.; Liu, M.; Zhang, S.; Xiao, W. Changes in sulforaphane and selenocysteine methyltransferase transcript levels in broccoli treated with sodium selenite (2015), Plant Mol. Biol. Rep., 34, 807-814.